S100A13: innate immunity interactions
Curated in InnateDB. Organism: Homo sapiens.

- IL1A interacts with S100A13 (physical association). cosedimentation in solution, PMID 12746488; anti bait coimmunoprecipitation, PMID 12746488; anti tag coimmunoprecipitation, PMID 12746488; affinity chromatography technology, PMID 12746488